Caption: Metabolomic fingerprint in the lungs of Mtb-infected mice. (A) Heat map showing the percentage change in the levels of metabolites in the lungs of Fth−/− mice compared to Fth+/+ mice at 4 and 9 weeks postinfection (n = 4). (B) Levels of essential amino acids in the lungs of mice at 4 weeks postinfection. (C) Levels of polyamines in the lungs of Mtb-infected mice at 4 weeks postinfection. (D) Amino acids feeding into the TCA cycle. Arg and polyamine biosynthesis pathway at 9 weeks postinfection in lungs of Fth−/− mice compared to Fth+/+ mice. ODC, Ornithine decarboxylase; SPDS, spermidine synthase; SPS, spermine synthase; SSAT, spermidine and spermine acetyl transferase; DHS, deoxyhypusine synthase; DOHH, deoxyhypusine hydroxylase. Green text indicates increased levels of metabolite and red indicates reduced levels in the lungs of Fth−/− mice at 9 weeks postinfection. Statistical testing was performed using the unpaired Student’s t-test. Data are represented as mean ± SEM of four mice (*p < 0.05, **p < 0.01, ***p < 0.001, ****p < 0.0001).
Paper: Ferritin H Deficiency in Myeloid Compartments Dysregulates Host Energy Metabolism and Increases Susceptibility to Mycobacterium tuberculosis Infection. Vineel P. Reddy, et al. Front Immunol. 2018;9:860. PMC5943674, F7
Pathway figure: Metabolomic fingerprint in the lungs of Mtb-infected mice
